Caption: De novo and salvage pathways for tetrahydrobiopterin (BH4) biosynthesis. Synthesis of BH4 de novo is initiated by the metabolism of GTP to dihydroneopterin triphosphate via GTP cyclohydrolase I (GTPCH) followed by its metabolism to 6-pyruvoyltetrahydrobiopterin (PTP) by PTP synthase (PTPS). Sepiapterin reductase (SPR) catalyzes the metabolism of PTP to BH4. Sepiapterin is generated non-enzymatically from PTP. In the salvage pathway, SPR catalyzes the reduction of sepiapterin to BH2; dihydrofolic acid reductase (DHFR) mediates metabolism of BH2 to BH4
Paper: Mechanism of auranofin toxicity: Inhibition of tetrahydrobiopterin metabolism. Shaojun Yang, et al. Toxicol Appl Pharmacol. 2026 Jan;506(NA). PMC13249053, F2
Pathway figure: De novo and salvage pathways for tetrahydrobiopterin (BH4) biosynthesis
